Curated chemical-gene interactions, Comparative Toxicogenomics Database (part 5 of 21)
Organism: Homo sapiens

- [manganese chloride results in increased abundance of the compound] which results in decreased expression of CSTPP1 mRNA (PMID 39836092)
- [[sodium arsenite results in increased abundance of Arsenic] co-treated with [manganese chloride results in increased abundance of the compound]] results in decreased expression of CSTPP1 mRNA (PMID 39836092)
- [manganese chloride results in increased abundance of the compound] which results in decreased expression of CTBP1-DT mRNA (PMID 39836092)
- [manganese chloride results in increased abundance of the compound] which results in decreased expression of CTC1 mRNA (PMID 39836092)
- [manganese chloride results in increased abundance of the compound] which results in decreased expression of CTDNEP1 mRNA (PMID 39836092)
- [[sodium arsenite results in increased abundance of Arsenic] co-treated with [manganese chloride results in increased abundance of the compound]] results in decreased expression of CTDNEP1 mRNA (PMID 39836092)
- [[sodium arsenite results in increased abundance of Arsenic] co-treated with [manganese chloride results in increased abundance of the compound]] results in decreased expression of CTDSP1 mRNA (PMID 39836092)
- [[sodium arsenite results in increased abundance of Arsenic] co-treated with [manganese chloride results in increased abundance of the compound]] results in decreased expression of CTDSP2 mRNA (PMID 39836092)
- [[sodium arsenite results in increased abundance of Arsenic] co-treated with [manganese chloride results in increased abundance of the compound]] results in decreased expression of CTDSPL mRNA (PMID 39836092)
- [[sodium arsenite results in increased abundance of Arsenic] co-treated with [manganese chloride results in increased abundance of the compound]] results in increased expression of CTNNBL1 mRNA (PMID 39836092)
- [manganese chloride results in increased abundance of the compound] which results in increased expression of CTSC mRNA (PMID 39836092)
- [manganese chloride results in increased abundance of the compound] which results in increased expression of CTSD mRNA (PMID 39836092)
- [[sodium arsenite results in increased abundance of Arsenic] co-treated with [manganese chloride results in increased abundance of the compound]] results in increased expression of CTSD mRNA (PMID 39836092)
- [[sodium arsenite results in increased abundance of Arsenic] co-treated with [manganese chloride results in increased abundance of the compound]] results in increased expression of CTSL mRNA (PMID 39836092)
- [[sodium arsenite results in increased abundance of Arsenic] co-treated with [manganese chloride results in increased abundance of the compound]] results in decreased expression of CTXN1 mRNA (PMID 39836092)
- [[sodium arsenite results in increased abundance of Arsenic] co-treated with [manganese chloride results in increased abundance of the compound]] results in decreased expression of CUL4B mRNA (PMID 39836092)
- [manganese chloride results in increased abundance of the compound] which results in decreased expression of CUX1 mRNA (PMID 39836092)
- [[sodium arsenite results in increased abundance of Arsenic] co-treated with [manganese chloride results in increased abundance of the compound]] results in decreased expression of CUX1 mRNA (PMID 39836092)
- [[sodium arsenite results in increased abundance of Arsenic] co-treated with [manganese chloride results in increased abundance of the compound]] results in increased expression of CWC15 mRNA (PMID 39836092)
- [[sodium arsenite results in increased abundance of Arsenic] co-treated with [manganese chloride results in increased abundance of the compound]] results in decreased expression of CXCL12 mRNA (PMID 39836092)
- [[sodium arsenite results in increased abundance of Arsenic] co-treated with [manganese chloride results in increased abundance of the compound]] results in increased expression of CXCL16 mRNA (PMID 39836092)
- [[sodium arsenite results in increased abundance of Arsenic] co-treated with [manganese chloride results in increased abundance of the compound]] results in decreased expression of CXXC1 mRNA (PMID 39836092)
- [[sodium arsenite results in increased abundance of Arsenic] co-treated with [manganese chloride results in increased abundance of the compound]] results in decreased expression of CXXC5 mRNA (PMID 39836092)
- [[sodium arsenite results in increased abundance of Arsenic] co-treated with [manganese chloride results in increased abundance of the compound]] results in decreased expression of CYB5D2 mRNA (PMID 39836092)
- [[sodium arsenite results in increased abundance of Arsenic] co-treated with [manganese chloride results in increased abundance of the compound]] results in increased expression of CYB5R1 mRNA (PMID 39836092)
- [manganese chloride results in increased abundance of the compound] which results in increased expression of CYB5RL mRNA (PMID 39836092)
- [manganese chloride results in increased abundance of the compound] which results in increased expression of CYCS mRNA (PMID 39836092)
- SNCA protein inhibits the reaction [the compound affects the localization of CYCS protein] (PMID 25416158)
- [[sodium arsenite results in increased abundance of Arsenic] co-treated with [manganese chloride results in increased abundance of the compound]] results in increased expression of CYCS mRNA (PMID 39836092)
- [[sodium arsenite results in increased abundance of Arsenic] co-treated with [manganese chloride results in increased abundance of the compound]] results in increased expression of CYLD mRNA (PMID 39836092)
- [manganese chloride results in increased abundance of the compound] which results in increased expression of CYP20A1 mRNA (PMID 39836092)
- CYP2D6 gene polymorphism results in decreased susceptibility to the compound (PMID 12171760)
- [[sodium arsenite results in increased abundance of Arsenic] co-treated with [manganese chloride results in increased abundance of the compound]] results in decreased expression of CYP2S1 mRNA (PMID 39836092)
- [manganese chloride results in increased abundance of the compound] which results in decreased expression of CYTH1 mRNA (PMID 39836092)
- [[sodium arsenite results in increased abundance of Arsenic] co-treated with [manganese chloride results in increased abundance of the compound]] results in decreased expression of CYTH1 mRNA (PMID 39836092)
- [manganese chloride results in increased abundance of the compound] which results in decreased expression of CYTH2 mRNA (PMID 39836092)
- [[sodium arsenite results in increased abundance of Arsenic] co-treated with [manganese chloride results in increased abundance of the compound]] results in decreased expression of CYTH2 mRNA (PMID 39836092)
- [[sodium arsenite results in increased abundance of Arsenic] co-treated with [manganese chloride results in increased abundance of the compound]] results in decreased expression of CYTH3 mRNA (PMID 39836092)
- [[sodium arsenite results in increased abundance of Arsenic] co-treated with [manganese chloride results in increased abundance of the compound]] results in decreased expression of CZIB mRNA (PMID 39836092)
- [[sodium arsenite results in increased abundance of Arsenic] co-treated with [manganese chloride results in increased abundance of the compound]] results in decreased expression of DAAM1 mRNA (PMID 39836092)
- [[sodium arsenite results in increased abundance of Arsenic] co-treated with [manganese chloride results in increased abundance of the compound]] results in decreased expression of DACT1 mRNA (PMID 39836092)
- [manganese chloride results in increased abundance of the compound] which results in increased expression of DBNDD2 mRNA (PMID 39836092)
- [manganese chloride results in increased abundance of the compound] which results in increased expression of DBT mRNA (PMID 39836092)
- [[sodium arsenite results in increased abundance of Arsenic] co-treated with [manganese chloride results in increased abundance of the compound]] results in increased expression of DCAF13 mRNA (PMID 39836092)
- [manganese chloride results in increased abundance of the compound] which results in increased expression of DCAF4 mRNA (PMID 39836092)
- [[sodium arsenite results in increased abundance of Arsenic] co-treated with [manganese chloride results in increased abundance of the compound]] results in increased expression of DCAF4 mRNA (PMID 39836092)
- [manganese chloride results in increased abundance of the compound] which results in increased expression of DCBLD1 mRNA (PMID 39836092)
- [manganese chloride results in increased abundance of the compound] which results in decreased expression of DCLK2 mRNA (PMID 39836092)
- [[sodium arsenite results in increased abundance of Arsenic] co-treated with [manganese chloride results in increased abundance of the compound]] results in decreased expression of DCLK2 mRNA (PMID 39836092)
- [[sodium arsenite results in increased abundance of Arsenic] co-treated with [manganese chloride results in increased abundance of the compound]] results in decreased expression of DCLRE1B mRNA (PMID 39836092)
- [[sodium arsenite results in increased abundance of Arsenic] co-treated with [manganese chloride results in increased abundance of the compound]] results in increased expression of DCTPP1 mRNA (PMID 39836092)
- [[sodium arsenite results in increased abundance of Arsenic] co-treated with [manganese chloride results in increased abundance of the compound]] results in increased expression of DCUN1D3 mRNA (PMID 39836092)
- [manganese chloride results in increased abundance of the compound] which results in increased expression of DCUN1D5 mRNA (PMID 39836092)
- [[sodium arsenite results in increased abundance of Arsenic] co-treated with [manganese chloride results in increased abundance of the compound]] results in increased expression of DCUN1D5 mRNA (PMID 39836092)
- [manganese chloride results in increased abundance of the compound] which results in decreased expression of DCXR mRNA (PMID 39836092)
- [[sodium arsenite results in increased abundance of Arsenic] co-treated with [manganese chloride results in increased abundance of the compound]] results in decreased expression of DCXR mRNA (PMID 39836092)
- [[sodium arsenite results in increased abundance of Arsenic] co-treated with [manganese chloride results in increased abundance of the compound]] results in increased expression of DDA1 mRNA (PMID 39836092)
- [manganese chloride results in increased abundance of the compound] which results in decreased expression of DDB2 mRNA (PMID 39836092)
- [[sodium arsenite results in increased abundance of Arsenic] co-treated with [manganese chloride results in increased abundance of the compound]] results in decreased expression of DDB2 mRNA (PMID 39836092)
- [[sodium arsenite results in increased abundance of Arsenic] co-treated with [manganese chloride results in increased abundance of the compound]] results in decreased expression of DDHD2 mRNA (PMID 39836092)
- [[sodium arsenite results in increased abundance of Arsenic] co-treated with [manganese chloride results in increased abundance of the compound]] results in increased expression of DDX10 mRNA (PMID 39836092)
- [manganese chloride results in increased abundance of the compound] which results in decreased expression of DDX19A mRNA (PMID 39836092)
- [manganese chloride results in increased abundance of the compound] which results in increased expression of DDX31 mRNA (PMID 39836092)
- [[sodium arsenite results in increased abundance of Arsenic] co-treated with [manganese chloride results in increased abundance of the compound]] results in increased expression of DDX55 mRNA (PMID 39836092)
- [[sodium arsenite results in increased abundance of Arsenic] co-treated with [manganese chloride results in increased abundance of the compound]] results in increased expression of DDX56 mRNA (PMID 39836092)
- [manganese chloride results in increased abundance of the compound] which results in decreased expression of DECR2 mRNA (PMID 39836092)
- [[sodium arsenite results in increased abundance of Arsenic] co-treated with [manganese chloride results in increased abundance of the compound]] results in decreased expression of DECR2 mRNA (PMID 39836092)
- [manganese chloride results in increased abundance of the compound] which results in decreased expression of DELE1 mRNA (PMID 39836092)
- [[sodium arsenite results in increased abundance of Arsenic] co-treated with [manganese chloride results in increased abundance of the compound]] results in decreased expression of DENND3 mRNA (PMID 39836092)
- [[sodium arsenite results in increased abundance of Arsenic] co-treated with [manganese chloride results in increased abundance of the compound]] results in increased expression of DENND4A mRNA (PMID 39836092)
- [manganese chloride results in increased abundance of the compound] which results in decreased expression of DENND5A mRNA (PMID 39836092)
- [[sodium arsenite results in increased abundance of Arsenic] co-treated with [manganese chloride results in increased abundance of the compound]] results in decreased expression of DENND5A mRNA (PMID 39836092)
- [[sodium arsenite results in increased abundance of Arsenic] co-treated with [manganese chloride results in increased abundance of the compound]] results in decreased expression of DENND5B mRNA (PMID 39836092)
- [[sodium arsenite results in increased abundance of Arsenic] co-treated with [manganese chloride results in increased abundance of the compound]] results in decreased expression of DENND6A mRNA (PMID 39836092)
- [[sodium arsenite results in increased abundance of Arsenic] co-treated with [manganese chloride results in increased abundance of the compound]] results in decreased expression of DEPDC7 mRNA (PMID 39836092)
- [manganese chloride results in increased abundance of the compound] which results in decreased expression of DGAT2 mRNA (PMID 39836092)
- [[sodium arsenite results in increased abundance of Arsenic] co-treated with [manganese chloride results in increased abundance of the compound]] results in decreased expression of DGAT2 mRNA (PMID 39836092)
- [[sodium arsenite results in increased abundance of Arsenic] co-treated with [manganese chloride results in increased abundance of the compound]] results in decreased expression of DGCR6 mRNA (PMID 39836092)
- [[sodium arsenite results in increased abundance of Arsenic] co-treated with [manganese chloride results in increased abundance of the compound]] results in decreased expression of DGCR8 mRNA (PMID 39836092)
- [[sodium arsenite results in increased abundance of Arsenic] co-treated with [manganese chloride results in increased abundance of the compound]] results in increased expression of DHODH mRNA (PMID 39836092)
- [[sodium arsenite results in increased abundance of Arsenic] co-treated with [manganese chloride results in increased abundance of the compound]] results in decreased expression of DHRS11 mRNA (PMID 39836092)
- [manganese chloride results in increased abundance of the compound] which results in decreased expression of DHRS2 mRNA (PMID 39836092)
- [[sodium arsenite results in increased abundance of Arsenic] co-treated with [manganese chloride results in increased abundance of the compound]] results in increased expression of DHRS2 mRNA (PMID 39836092)
- [[sodium arsenite results in increased abundance of Arsenic] co-treated with [manganese chloride results in increased abundance of the compound]] results in increased expression of DHRS7 mRNA (PMID 39836092)
- [manganese chloride results in increased abundance of the compound] which results in decreased expression of DHX32 mRNA (PMID 39836092)
- [[sodium arsenite results in increased abundance of Arsenic] co-treated with [manganese chloride results in increased abundance of the compound]] results in decreased expression of DHX35 mRNA (PMID 39836092)
- [[sodium arsenite results in increased abundance of Arsenic] co-treated with [manganese chloride results in increased abundance of the compound]] results in increased expression of DHX36 mRNA (PMID 39836092)
- [[sodium arsenite results in increased abundance of Arsenic] co-treated with [manganese chloride results in increased abundance of the compound]] results in increased expression of DIABLO mRNA (PMID 39836092)
- [manganese chloride results in increased abundance of the compound] which results in decreased expression of DICER1 mRNA (PMID 39836092)
- [manganese chloride results in increased abundance of the compound] which results in increased expression of DIMT1 mRNA (PMID 39836092)
- [[sodium arsenite results in increased abundance of Arsenic] co-treated with [manganese chloride results in increased abundance of the compound]] results in increased expression of DIMT1 mRNA (PMID 39836092)
- [[sodium arsenite results in increased abundance of Arsenic] co-treated with [manganese chloride results in increased abundance of the compound]] results in decreased expression of DIPK1A mRNA (PMID 39836092)
- SNCA gene inhibits the reaction [DJR-1.1 mutant form results in increased transport of and results in increased abundance of the compound] (PMID 24452053)
- [[sodium arsenite results in increased abundance of Arsenic] co-treated with [manganese chloride results in increased abundance of the compound]] results in decreased expression of DKK3 mRNA (PMID 39836092)
- [[sodium arsenite results in increased abundance of Arsenic] co-treated with [manganese chloride results in increased abundance of the compound]] results in decreased expression of DLG3 mRNA (PMID 39836092)
- [[sodium arsenite results in increased abundance of Arsenic] co-treated with [manganese chloride results in increased abundance of the compound]] results in decreased expression of DLX2 mRNA (PMID 39836092)
- [[sodium arsenite results in increased abundance of Arsenic] co-treated with [manganese chloride results in increased abundance of the compound]] results in decreased expression of DMAC2L mRNA (PMID 39836092)
- [[sodium arsenite results in increased abundance of Arsenic] co-treated with [manganese chloride results in increased abundance of the compound]] results in decreased expression of DMKN mRNA (PMID 39836092)
- [manganese chloride results in increased abundance of the compound] which results in decreased expression of DMXL2 mRNA (PMID 39836092)
- [[sodium arsenite results in increased abundance of Arsenic] co-treated with [manganese chloride results in increased abundance of the compound]] results in decreased expression of DMXL2 mRNA (PMID 39836092)
- [[sodium arsenite results in increased abundance of Arsenic] co-treated with [manganese chloride results in increased abundance of the compound]] results in decreased expression of DNA2 mRNA (PMID 39836092)
- [[sodium arsenite results in increased abundance of Arsenic] co-treated with [manganese chloride results in increased abundance of the compound]] results in decreased expression of DNAAF10 mRNA (PMID 39836092)
- [[sodium arsenite results in increased abundance of Arsenic] co-treated with [manganese chloride results in increased abundance of the compound]] results in increased expression of DNAJA1 mRNA (PMID 39836092)
- [[sodium arsenite results in increased abundance of Arsenic] co-treated with [manganese chloride results in increased abundance of the compound]] results in increased expression of DNAJA2 mRNA (PMID 39836092)
- [manganese chloride results in increased abundance of the compound] which results in decreased expression of DNAJA3 mRNA (PMID 39836092)
- [[sodium arsenite results in increased abundance of Arsenic] co-treated with [manganese chloride results in increased abundance of the compound]] results in increased expression of DNAJB1 mRNA (PMID 39836092)
- [[sodium arsenite results in increased abundance of Arsenic] co-treated with [manganese chloride results in increased abundance of the compound]] results in increased expression of DNAJB11 mRNA (PMID 39836092)
- [[sodium arsenite results in increased abundance of Arsenic] co-treated with [manganese chloride results in increased abundance of the compound]] results in increased expression of DNAJB14 mRNA (PMID 39836092)
- [[sodium arsenite results in increased abundance of Arsenic] co-treated with [manganese chloride results in increased abundance of the compound]] results in decreased expression of DNAJB2 mRNA (PMID 39836092)
- [[sodium arsenite results in increased abundance of Arsenic] co-treated with [manganese chloride results in increased abundance of the compound]] results in increased expression of DNAJB4 mRNA (PMID 39836092)
- [[sodium arsenite results in increased abundance of Arsenic] co-treated with [manganese chloride results in increased abundance of the compound]] results in increased expression of DNAJB9 mRNA (PMID 39836092)
- [[sodium arsenite results in increased abundance of Arsenic] co-treated with [manganese chloride results in increased abundance of the compound]] results in increased expression of DNAJC2 mRNA (PMID 39836092)
- [manganese chloride results in increased abundance of the compound] which results in increased expression of DNAJC22 mRNA (PMID 39836092)
- [manganese chloride results in increased abundance of the compound] which results in increased expression of DNAJC24 mRNA (PMID 39836092)
- [[sodium arsenite results in increased abundance of Arsenic] co-treated with [manganese chloride results in increased abundance of the compound]] results in increased expression of DNAJC24 mRNA (PMID 39836092)
- [[sodium arsenite results in increased abundance of Arsenic] co-treated with [manganese chloride results in increased abundance of the compound]] results in decreased expression of DNAJC9 mRNA (PMID 39836092)
- [manganese chloride results in increased abundance of the compound] which results in increased expression of DNER mRNA (PMID 39836092)
- [[sodium arsenite results in increased abundance of Arsenic] co-treated with [manganese chloride results in increased abundance of the compound]] results in increased expression of DNER mRNA (PMID 39836092)
- [[sodium arsenite results in increased abundance of Arsenic] co-treated with [manganese chloride results in increased abundance of the compound]] results in decreased expression of DNM1 mRNA (PMID 39836092)
- [[sodium arsenite results in increased abundance of Arsenic] co-treated with [manganese chloride results in increased abundance of the compound]] results in increased expression of DNM1L mRNA (PMID 39836092)
- [[sodium arsenite results in increased abundance of Arsenic] co-treated with [manganese chloride results in increased abundance of the compound]] results in increased expression of DNM2 mRNA (PMID 39836092)
- [manganese chloride results in increased abundance of the compound] which results in decreased expression of DNMBP mRNA (PMID 39836092)
- [manganese chloride results in increased abundance of the compound] which results in decreased expression of DNMT1 mRNA (PMID 39836092)
- [[sodium arsenite results in increased abundance of Arsenic] co-treated with [manganese chloride results in increased abundance of the compound]] results in decreased expression of DOCK11 mRNA (PMID 39836092)
- [manganese chloride results in increased abundance of the compound] which results in decreased expression of DOK7 mRNA (PMID 39836092)
- [[sodium arsenite results in increased abundance of Arsenic] co-treated with [manganese chloride results in increased abundance of the compound]] results in decreased expression of DOK7 mRNA (PMID 39836092)
- [[sodium arsenite results in increased abundance of Arsenic] co-treated with [manganese chloride results in increased abundance of the compound]] results in increased expression of DOLPP1 mRNA (PMID 39836092)
- [manganese chloride results in increased abundance of the compound] which results in increased expression of DOP1B mRNA (PMID 39836092)
- [manganese chloride results in increased abundance of the compound] which results in decreased expression of DPF1 mRNA (PMID 39836092)
- [[sodium arsenite results in increased abundance of Arsenic] co-treated with [manganese chloride results in increased abundance of the compound]] results in increased expression of DPH2 mRNA (PMID 39836092)
- [[sodium arsenite results in increased abundance of Arsenic] co-treated with [manganese chloride results in increased abundance of the compound]] results in increased expression of DPH5 mRNA (PMID 39836092)
- [manganese chloride results in increased abundance of the compound] which results in increased expression of DPH7 mRNA (PMID 39836092)
- [[sodium arsenite results in increased abundance of Arsenic] co-treated with [manganese chloride results in increased abundance of the compound]] results in increased expression of DPH7 mRNA (PMID 39836092)
- [[sodium arsenite results in increased abundance of Arsenic] co-treated with [manganese chloride results in increased abundance of the compound]] results in decreased expression of DPY19L2 mRNA (PMID 39836092)
- [manganese chloride results in increased abundance of the compound] which results in increased expression of DPY19L4 mRNA (PMID 39836092)
- [[sodium arsenite results in increased abundance of Arsenic] co-treated with [manganese chloride results in increased abundance of the compound]] results in decreased expression of DPYSL2 mRNA (PMID 39836092)
- [[sodium arsenite results in increased abundance of Arsenic] co-treated with [manganese chloride results in increased abundance of the compound]] results in decreased expression of DPYSL5 mRNA (PMID 39836092)
- [manganese chloride results in increased abundance of the compound] which results in increased expression of DRAP1 mRNA (PMID 39836092)
- [[sodium arsenite results in increased abundance of Arsenic] co-treated with [manganese chloride results in increased abundance of the compound]] results in increased expression of DRAP1 mRNA (PMID 39836092)
- [[sodium arsenite results in increased abundance of Arsenic] co-treated with [manganese chloride results in increased abundance of the compound]] results in decreased expression of DSN1 mRNA (PMID 39836092)
- [manganese chloride results in increased abundance of the compound] which results in decreased expression of DST mRNA (PMID 39836092)
- [manganese chloride results in increased abundance of the compound] which results in decreased expression of DSTYK mRNA (PMID 39836092)
- [[sodium arsenite results in increased abundance of Arsenic] co-treated with [manganese chloride results in increased abundance of the compound]] results in increased expression of DTD2 mRNA (PMID 39836092)
- [manganese chloride results in increased abundance of the compound] which results in decreased expression of DTNB mRNA (PMID 39836092)
- [[sodium arsenite results in increased abundance of Arsenic] co-treated with [manganese chloride results in increased abundance of the compound]] results in decreased expression of DTNB mRNA (PMID 39836092)
- [[sodium arsenite results in increased abundance of Arsenic] co-treated with [manganese chloride results in increased abundance of the compound]] results in decreased expression of DUSP10 mRNA (PMID 39836092)
- [manganese chloride results in increased abundance of the compound] which results in decreased expression of DUSP12 mRNA (PMID 39836092)
- [[sodium arsenite results in increased abundance of Arsenic] co-treated with [manganese chloride results in increased abundance of the compound]] results in decreased expression of DUSP16 mRNA (PMID 39836092)
- [manganese chloride results in increased abundance of the compound] which results in decreased expression of DYNC1H1 mRNA (PMID 39836092)
- [manganese chloride results in increased abundance of the compound] which results in increased expression of DYNC1LI1 mRNA (PMID 39836092)
- [[sodium arsenite results in increased abundance of Arsenic] co-treated with [manganese chloride results in increased abundance of the compound]] results in increased expression of DYNC1LI1 mRNA (PMID 39836092)
- [[sodium arsenite results in increased abundance of Arsenic] co-treated with [manganese chloride results in increased abundance of the compound]] results in decreased expression of DYNC2H1 mRNA (PMID 39836092)
- [[sodium arsenite results in increased abundance of Arsenic] co-treated with [manganese chloride results in increased abundance of the compound]] results in increased expression of DYRK4 mRNA (PMID 39836092)
- [manganese chloride results in increased abundance of the compound] which results in decreased expression of DZIP1L mRNA (PMID 39836092)
- [[sodium arsenite results in increased abundance of Arsenic] co-treated with [manganese chloride results in increased abundance of the compound]] results in decreased expression of DZIP1L mRNA (PMID 39836092)
- [[sodium arsenite results in increased abundance of Arsenic] co-treated with [manganese chloride results in increased abundance of the compound]] results in increased expression of E2F5 mRNA (PMID 39836092)
- [manganese chloride results in increased abundance of the compound] which results in decreased expression of E2F7 mRNA (PMID 39836092)
- [[sodium arsenite results in increased abundance of Arsenic] co-treated with [manganese chloride results in increased abundance of the compound]] results in decreased expression of E2F7 mRNA (PMID 39836092)
- [[sodium arsenite results in increased abundance of Arsenic] co-treated with [manganese chloride results in increased abundance of the compound]] results in decreased expression of E2F8 mRNA (PMID 39836092)
- [[sodium arsenite results in increased abundance of Arsenic] co-treated with [manganese chloride results in increased abundance of the compound]] results in increased expression of EAF1 mRNA (PMID 39836092)
- [manganese chloride results in increased abundance of the compound] which results in decreased expression of EBF4 mRNA (PMID 39836092)

Compound: Manganese (MeSH D008345)
